irf6 (ZFIN:ZDB-GENE-040426-1137)
Organism: Danio rerio
Type: Gene Ontology causal activity model

Annotated activities:
- irf6 acts causally upstream of or within embryonic neurocranium morphogenesis [mutant phenotype: PMID 23154410]
- irf6 acts causally upstream of or within epithelium development [mutant phenotype: PMID 19013452]